Pathway figure: Long non-coding RNA GAS5 and ZFAS1 are prognostic markers involved in translation targeted by miR-940 in prostate cancer
Paper: Long non-coding RNA GAS5 and ZFAS1 are prognostic markers involved in translation targeted by miR-940 in prostate cancer. Xin Chen, et al. Oncotarget. 2018 Jan 2;9(1):1048-1062. PMC5787418, F3

Caption: (A) Enrichment analysis was performed for genes in the turquoise module. For the Gene Ontology BP terms, the Cytoscape app, Enrichment Map was used to identify the most correlated terms for genes in the turquoise module. One node represents one biological process. The node size increased with number of genes. The thickness of the edges between two terms is proportional to the similarity coefficient of the associated terms. (B) The enriched KEGG pathway of the genes in the turquoise module. (C) The overlapped genes between ribosomal protein-coding genes and those in the turquoise module. The p-value was calculated using the hypergeometric test.
